steviolbioside
Bos taurus, Comparative Toxicogenomics Database, MeSH C074471

Steviolbioside binds to protein:
- ALB (PMID 34023281)
